Curated chemical-gene interactions, Comparative Toxicogenomics Database
Organism: Cricetinae

The compound analog results in decreased activity of protein:
- NAT1 (PMID 15025497)

Interactions in context:
- NAT1 protein results in decreased acetylation of the compound (PMID 15025497)

Compound: 2-Acetylaminofluorene (MeSH D015073)
